Chorismate biosynthesis in Shewanella halifaxensis (strain HAW-EB4)

Class: Metabolic intermediate biosynthesis

Sub-pathway: chorismate from D-erythrose 4-phosphate and phosphoenolpyruvate
Step 2 of 7: 3-dehydroquinate synthase, gene aroB (Shal_4081), UniProt B0TL76, EC 4.2.3.4
  7-phospho-2-dehydro-3-deoxy-D-arabino-heptonate = 3-dehydroquinate + phosphate [RHEA:21968]
  Cofactors: Co(2+), Zn(2+), NAD(+)
  Location: Cytoplasm
  Function: Catalyzes the conversion of 3-deoxy-D-arabino-heptulosonate 7-phosphate (DAHP) to dehydroquinate (DHQ).
  Evidence for the pathway: by sequence model
Step 3 of 7: 3-dehydroquinate dehydratase, gene aroQ (Shal_0596), UniProt B0TS36, EC 4.2.1.10
  3-dehydroquinate = 3-dehydroshikimate + H2O [RHEA:21096]
  Evidence for the pathway: by sequence model
Step 4 of 7: Shikimate dehydrogenase (NADP(+)), gene aroE (Shal_0035), UniProt B0TLD8, EC 1.1.1.25
  shikimate + NADP(+) = 3-dehydroshikimate + NADPH + H(+) [RHEA:17737]
  Evidence for the pathway: by sequence model
Step 5 of 7: Shikimate kinase, gene aroK (Shal_4082), UniProt B0TL77, EC 2.7.1.71
  shikimate + ATP = 3-phosphoshikimate + ADP + H(+) [RHEA:13121]
  Cofactors: Mg(2+)
  Location: Cytoplasm
  Function: Catalyzes the specific phosphorylation of the 3-hydroxyl group of shikimic acid using ATP as a cosubstrate.
  Evidence for the pathway: by sequence model
Step 6 of 7: 3-phosphoshikimate 1-carboxyvinyltransferase, gene aroA (Shal_2043), UniProt B0TT43, EC 2.5.1.19
  3-phosphoshikimate + phosphoenolpyruvate => 5-O-(1-carboxyvinyl)-3-phosphoshikimate + phosphate [RHEA:21256]
  Location: Cytoplasm
  Function: Catalyzes the transfer of the enolpyruvyl moiety of phosphoenolpyruvate (PEP) to the 5-hydroxyl of shikimate-3-phosphate (S3P) to produce enolpyruvyl shikimate-3-phosphate and inorganic phosphate.
  Evidence for the pathway: by sequence model
